MNXR203587: reaction in the MetaNetX namespace

Reaction: FADH2 (MNXM1105762) + 2 H(+) (MNXM1) + 3-phenylpyruvate (MNXM730221) = FAD (MNXM1364149) + (R)-3-phenyllactate (MNXM726662)
Mass and charge balanced.
Compounds:
- FADH2 (MNXM1105762; chebi:58307), C27H33N9O15P2, charge -2, SMILES CC1=CC2=C(C=C1C)N(C[C@H](O)[C@H](O)[C@H](O)COP(=O)([O-])OP(=O)([O-])OC[C@H]1O[C@@H](N3C=NC4=C3N=CN=C4N)[C@H](O)[C@@H]1O)C1=C(N2)C(=O)NC(=O)N1
- H(+) (MNXM1; mnx:PROTON), H, charge 1, SMILES [H+]
- 3-phenylpyruvate (MNXM730221; chebi:18005), C9H7O3, charge -1, SMILES O=C([O-])C(=O)CC1=CC=CC=C1
- FAD (MNXM1364149; chebi:57692), C27H33N9O15P2, charge 0, SMILES CC1=CC2=C(C=C1C)N(C[C@H](O)[C@H](O)[C@H](O)COP(=O)(O)OP(=O)(O)OC[C@H]1O[C@@H](N3C=NC4=C3N=CN=C4N)[C@H](O)[C@@H]1O)C1=NC(=O)NC(=O)C1=N2
- (R)-3-phenyllactate (MNXM726662; chebi:11009), C9H9O3, charge -1, SMILES O=C([O-])[C@H](O)CC1=CC=CC=C1

The same reaction in each source database:
- Rhea 82507: (R)-3-phenyllactate + FAD + H(+) = 3-phenylpyruvate + FADH2
